The role of viral persistence in flavivirus biology
The role of viral persistence in flavivirus biology. Luwanika Mlera, et al. Pathog Dis. ;71(2):137-163. PMC4154581, F3

Inbound virions bind to the cell membrane via poorly characterized receptors (a), are captured in vesicles by a clathrin-mediated pathway (b), and delivered to endosomes, where a pH-dependent fusion of the particles with the endosome membrane occurs (c). Subsequent to uncoating, the single stranded, positive sense genome (d) migrates to the endoplasmic reticulum (ER) and is translated (e) as a polyprotein traversing the ER membrane several times (f). The polyprotein is cleaved into the viral proteins by viral and cellular proteases, although prM and E remain covalently attached. Through the agency of several viral nonstructural proteins and cellular proteins, there is a proliferation of ER-derived membranes and the formation of spherules which maintain a pore-like connection to the cytoplasm (g); the viral genome is replicated within these spherules by the viral proteins comprising the replication complex. By an as yet uncharacterized mechanism, progeny genomes are delivered to adjacent ER membranes where the capsid protein mediates assembly and inclusion of prM-E into immature virions (h). The immature virions transit the Golgi membrane system (i) and as a mild pH change occurs, the cellular enzyme furin cleaves the prM-E linkage (j) allowing the virus particle to assume its final mature stage prior to release from the cell (k). Defined roles for the individual viral proteins are enumerated in .

Possible Homo sapiens genes, matched automatically to the figure's text: ERVK-8, ERVK-10, ERVK-9, ERVK-21, ERVK-18, ERVK-25, ERVK-24, ERVK-19, KRAS, RAF1
